Organism: Equus caballus (Horse)

Member: Cholesterol side-chain cleavage enzyme, mitochondrial, gene CYP11A1, UniProt O46515, EC 1.14.15.6
  6 reduced [adrenodoxin] + cholesterol + 3 O2 + 6 H(+) => 4-methylpentanal + pregnenolone + 6 oxidized [adrenodoxin] + 4 H2O [RHEA:35739]
  2 reduced [adrenodoxin] + cholesterol + O2 + 2 H(+) => (22R)-hydroxycholesterol + 2 oxidized [adrenodoxin] + H2O [RHEA:34335]
  (22R)-hydroxycholesterol + 2 reduced [adrenodoxin] + O2 + 2 H(+) => (20R,22R)-20,22-dihydroxycholesterol + 2 oxidized [adrenodoxin] + H2O [RHEA:34339]
  (20R,22R)-20,22-dihydroxycholesterol + 2 reduced [adrenodoxin] + O2 + 2 H(+) => 4-methylpentanal + pregnenolone + 2 oxidized [adrenodoxin] + 2 H2O [RHEA:34343]
  Cofactors: heme
  Location: Mitochondrion inner membrane; Peripheral membrane protein
  Evidence for the pathway: by similarity
Member: Steroidogenic acute regulatory protein, mitochondrial, gene STAR, UniProt O46689
  cholesterol(in) = cholesterol(out) [RHEA:39747]
  Location: Mitochondrion outer membrane. Mitochondrion matrix
  Function: Plays a key role in steroid hormone synthesis by enhancing the metabolism of cholesterol into pregnenolone. Mediates the transfer of cholesterol from the outer mitochondrial membrane to the inner mitochondrial membrane where it is cleaved to pregnenolone (By similarity).
  Evidence for the pathway: by similarity

Pathway: cholesterol metabolism (steroid metabolism) in Equus caballus (Horse).
